# SWI/SNF ATP-dependent chromatin remodeling complex, ACTL6B-ARID1B-SMARCA2 variant
Organism: Mus musculus
Complex Portal accession: CPX-1238
Also called: mammalian SWI/SNF complex; BAF ATP-dependent chromatin remodeling complex; SWI/SNF ATP-dependent chromatin remodelling complex; Brahma complex; SWI/SNF complex; SWItch/Sucrose Non-Fermentable complex; BAF complex; BRG1-associated factors complex; BRM-associated factors complex; mSWI/SNF complex; SWI/SNF-A complex

An ATP-dependent chromatin remodeling complex which is recruited to tissue- and lineage-specific promoters and enhancers of target genes and then alters chromatin structure. The precise process is undefined but the complex appears to reduce the superhelicity of the promoter region DNA around nucleosomes and may produce short DNA loops that are detached from the the nucleosomes, enabling access to the promoter region for a range of transcription factors and the pre-initiation complex (PIC). The complex also plays a role in double-strand break and nucleotide excision repair mechanisms and in the decatenation of newly replicated sister chromatids, a requirement for proper chromosome segregation during mitosis. Also targeted to chromatin by phosphatidylinositol-4,5-bisphosphate which promotes the complex binding to actin filaments. The complex additionally interacts with a range of nuclear receptors and the vitamin D receptor (Vdr, P48281) via Smarcd subunits. Regulates cell differentiation in several lineages, such as T cells and myocytes, and specific variants exist in embryonic stem cells (esBAF) and neuronal progenitor cells (npBAF). Acts as transcriptional repressor of neuronal genes in non-neuronal cells by interacting with the REST repressor complex and histone deacetylases (HDACs). In this variant of the complex transcriptional activation is probably driven by the presence of the Arid1b subunit. Removes Polycomb repressive complex 1 and 2 (PRC1 & PRC2) resulting in promoter activation via deubiquitination of H2AK119 and demethylation of H3K27. Activates, among others, transcription of oestrogen-responsive genes, glucocorticoid receptor-dependent genes and genes activating the Notch-signalling pathway. The SWI/SNF complexes have been reported as consisting of 8 to 14 subunits. It is likely that the two ATPases, Smarca2/Brm (this complex) and Smarca4/Brg1 (CPX-1239) do not co-occur in the same complex. Smarcd1 (Baf60a) and Smarcd2 (Baf60b) also may not co-occur. The following proteins may be associated with SWI/SNF (BAF) complex variants, with one or more from each family present in any given complex: Dpf2/Baf45d (Q61103), Brd9 (Q3UQU0), Ss18 (Q62280), Bcl11a (Q9QYE3), Bcl11b (Q99PV8), Bcl7a (Q9CXE2), Bcl7b (Q921K9), Bcl7c (O08664). Mutations in several subunits affect tissue and developmental processes such as nervous system and cardiac development and maintenance of pluripotency resulting in tumorigenesis or the development of intellectual disorders.

Properties: MW approximately 2 MDa. May contain 2 instances of each subunit as calculated total MW for all subunits is approximately 1 MDa. While the complex is recruited to chromatin by lineage-specific transcription factors it also binds directly to the DNA via several of its subunits, such as Arid1b, Smarcb1 and Smarce1. Smarce1 also has DNA binding-bending activity.

Gene Ontology: regulation of G1/S transition of mitotic cell cycle (GO:2000045); positive regulation of double-strand break repair (GO:2000781); regulation of nucleotide-excision repair (GO:2000819); brahma complex (GO:0035060); chromatin remodeling (GO:0006338); double-stranded DNA binding (GO:0003690); ATPase activity (GO:0016887); chromatin (GO:0000785); regulation of mitotic metaphase/anaphase transition (GO:0030071); ATP binding (GO:0005524); DNA binding, bending (GO:0008301); phosphatidylinositol-4,5-bisphosphate binding (GO:0005546); positive regulation of cell differentiation (GO:0045597); positive regulation of T cell differentiation (GO:0045582); regulation of transcription from RNA polymerase II promoter (GO:0006357); regulation of G0 to G1 transition (GO:0070316); positive regulation of myoblast differentiation (GO:0045663); ATPase-dependent chromatin remodeler activity (GO:0140658)

Components:
- Arid1b (UniProt E9Q6R4)
- Smarce1 (SWI/SNF-related matrix-associated actin-dependent regulator of chromatin subfamily E member 1, UniProt O54941)
- Actb (Actin, cytoplasmic 1, UniProt P60710)
- Smarcc1 (SWI/SNF complex subunit SMARCC1, UniProt P97496)
- Smarcd1 (SWI/SNF-related matrix-associated actin-dependent regulator of chromatin subfamily D member 1, UniProt Q61466)
- Smarca2 (SWI/SNF-related matrix-associated actin-dependent regulator of chromatin subfamily A member 2, UniProt Q6DIC0)
- Smarcd3 (SWI/SNF-related matrix-associated actin-dependent regulator of chromatin subfamily D member 3, UniProt Q6P9Z1)
- Smarcc2 (SWI/SNF complex subunit SMARCC2, UniProt Q6PDG5)
- Smarcd2 (SWI/SNF-related matrix-associated actin-dependent regulator of chromatin subfamily D member 2, UniProt Q99JR8)
- Actl6b (Actin-like protein 6B, UniProt Q99MR0)
- Smarcb1 (SWI/SNF-related matrix-associated actin-dependent regulator of chromatin subfamily B member 1, UniProt Q9Z0H3)

EC: 3.6.4
Evidence: biological system reconstruction evidence based on inference from background scientific knowledge used in manual assertion (ECO:0005547)
References: PMID 11790558, PMID 18809673, PMID 23644491, PMID 11073988, PMID 9843504, PMID 28408647, PMID 10884406, PMID 9845365, PMID 12620226, PMID 28695822